Dimethylallyl diphosphate biosynthesis in Wolbachia pipientis subsp. Culex pipiens (strain wPip)

Class: Isoprenoid biosynthesis

Sub-pathway: dimethylallyl diphosphate from (2E)-4-hydroxy-3-methylbutenyl diphosphate
Step 1 of 1: 4-hydroxy-3-methylbut-2-enyl diphosphate reductase, gene ispH (WP0811), UniProt B3CM01, EC 1.17.7.4
  isopentenyl diphosphate + 2 oxidized [2Fe-2S]-[ferredoxin] + H2O = (2E)-4-hydroxy-3-methylbut-2-enyl diphosphate + 2 reduced [2Fe-2S]-[ferredoxin] + 2 H(+) [RHEA:24488]
  dimethylallyl diphosphate + 2 oxidized [2Fe-2S]-[ferredoxin] + H2O = (2E)-4-hydroxy-3-methylbut-2-enyl diphosphate + 2 reduced [2Fe-2S]-[ferredoxin] + 2 H(+) [RHEA:24825]
  Cofactors: [4Fe-4S] cluster
  Evidence for the pathway: by sequence model
